hydroxymethylbilane synthase (Porphobilinogen deaminase, hemC, UniProt P06983)

Organism: Escherichia coli K-12
Cofactors: dipyrromethane
EC: 2.5.1.61

Function
Involved in hydroxymethylbilane synthase activity. Tetrapolymerization of the monopyrrole PBG into the hydroxymethylbilane pre-uroporphyrinogen in several discrete steps.

Reactions catalysed
4 Porphobilinogen + Water => 4 Ammonium + Hydroxymethylbilane